# PedR regulon

Organism: Synechococcus elongatus PCC 7942
Source: RegPrecise 3
Regulator type: Transcription factor
Regulation mode: repressor (activator)
Size: 2 genes in 2 operons
Method: comparative genomics reconstruction; positions are relative to the first gene's start codon

Regulated operons:
- pedR. Site: AAGTACAAATACTT at -30 (score 4.7). Genes: pedR (Synpcc7942_2264): Thioredoxin status sensitive transcription regulator, LuxR family.
- ndhD. Sites: GAGTATTTTTACTC at -87 (score 4.4); AAGCAAATCTGCTT at -42 (score 4.2). Genes: ndhD (Synpcc7942_1439): NADH dehydrogenase subunit.

Biological process: Photosynthesis; Carbon fixation
Effector: Trx, thioredoxin protein
Regulator family: LuxR
Regulator locus tag: Synpcc7942_2264
Regulog: PedR - Cyanobacteria
